TPP regulon
Helicobacter acinonychis str. Sheeba, RegPrecise 3

Biological process: Thiamine transport; Thiamine biosynthesis
Effector: Thiamine pyrophosphate
Regulator family: RF00059
Regulog: TPP - Helicobacteraceae
Regulator type: RNA regulatory element
Size: 2 genes in 1 operons
Method: comparative genomics reconstruction; positions are relative to the first gene's start codon

Regulated operons:
- pnuT-tnr3. Element: GAGAATTTAAGGGGT... at -98 (score 46.7). Genes: pnuT (Hac_0206): Predicted thiamin transporter PnuT; tnr3 (Hac_0207): Thiamin pyrophosphokinase (EC 2.7.6.2).
